MNXR191455: reaction in the MetaNetX namespace

Reaction: 2 methylselenol + Acceptor = dimethyl diselenide + a reduced two electron carrier
Not balanced or not checked.
Compounds:
- methylselenol (MNXM1093360; chebi:64685), CH4Se, charge 0, SMILES [H][Se]C([H])([H])[H]
- Acceptor (MNXM8975; keggC:C00028)
- dimethyl diselenide (MNXM11400; chebi:176517), C2H6Se2, charge 0, SMILES C[Se][Se]C
- a reduced two electron carrier (MNXM36; metacycM:Donor-H2), H4*, charge 0, SMILES [H][*]([H])([H])[H]

The same reaction in each source database:
- MetaCyc RXN-11042: 2 methaneselenol + an oxidized electron carrier => dimethyl diselenide + a reduced two electron carrier
